# (Man)1 (Ino-P)1
KEGG glycan G11276

Properties
Mass: 162.1 (Ino-P)
Composition: (Man)1 (Ino-P)1

Cross-references
GlyTouCan: G61491DK

References
Toledo MS et al. Sphingolipids of the mycopathogen Sporothrix schenckii: identification of a glycosylinositol phosphorylceramide with novel core GlcNH(2)alpha1-->2Ins motif. FEBS Lett 493:50-6 (2001) PMID:11278004
